Nijhout2004_Folate_Cycle (BioModels BIOMD0000000213)

Organism: Mammalia
Publication: PMID 15496403
Annotated as: GO:0046655

This is an SBML version of the folate cycle model model from:
A mathematical model of the folate cycle: new insights into folate homeostasis.
Nijhout HF, Reed MC, Budu P, Ulrich CM J. Biol. Chem.,2004, 279 (53),55008-16
pubmedID: 15496403
Abstract:
A mathematical model is developed for the folate cycle based on standard biochemical kinetics. We use the model to provide new insights into several different mechanisms of folate homeostasis. The model reproduces the known pool sizes of folate substrates and the fluxes through each of the loops of the folate cycle and has the qualitative behavior observed in a variety of experimental studies. Vitamin B(12) deficiency, modeled as a reduction in the V(max) of the methionine synthase reaction, results in a secondary folate deficiency via the accumulation of folate as 5-methyltetrahydrofolate (the "methyl trap"). One form of homeostasis is revealed by the fact that a 100-fold up-regulation of thymidylate synthase and dihydrofolate reductase (known to occur at the G(1)/S transition) dramatically increases pyrimidine production without affecting the other reactions of the folate cycle. The model also predicts that an almost total inhibition of dihydrofolate reductase is required to significantly inhibit the thymidylate synthase reaction, consistent with experimental and clinical studies on the effects of methotrexate. Sensitivity to variation in enzymatic parameters tends to be local in the cycle and inversely proportional to the number of reactions that interconvert two folate substrates. Another form of homeostasis is a consequence of the nonenzymatic binding of folate substrates to folate enzymes. Without folate binding, the velocities of the reactions decrease approximately linearly as total folate is decreased. In the presence of folate binding and allosteric inhibition, the velocities show a remarkable constancy as total folate is decreased.
This model was encoded by Michal Galdzicki from a MatLab file send to him by Prof. Michael Reed. There some differences in this model compared to the one described in the article, possible due to typos in the publication:
1) reaction NE (THF + H2CO <=> 5,10-CH2-THF) in the article has H2C=O as a reactant and is mentioned to display pseudo first order mass action kinetics, while in the matlab file formic acid, also used in reaction FTS, is included in the rate law for the forward reaction.
2) the reaction MS is modeled after Reed et al. 2004, which is not explicitly mentioned in the article, although Kd and the parameters from Reed et al. 2004 are given.
3) in the kinetic law of the SHTM reaction (THF + Ser <=> 5,10-CH2-THF + Gly), there are separate values given for Km,Gly and Km,5,10-CH2-THF in the article. in the matlab file and the SBML model Km,Ser and Km,THF are used instead of Km,Gly and Km,5,10-CH2-THF for the backwards reaction.

Compartments: compartment (size 1) GO:0005623

Species
- _5mTHF: initial 5.16; CHEBI:15641; KEGG C00440
- THF: initial 6.73; CHEBI:15635; KEGG C00101
- DHF: initial 0.027; CHEBI:15633; KEGG C00415
- _5_10_CH2THF: initial 0.94; CHEBI:1989; KEGG C00143
- _5_10_CHTHF: initial 1.153; CHEBI:15638; KEGG C00445
- _10fTHF: initial 5.99; CHEBI:15637; KEGG C00234
- Ser: initial 468; fixed; CHEBI:17822; KEGG C00716
- Gly: initial 1850; fixed; CHEBI:15428; KEGG C00037
- dUMP: initial 20; fixed; CHEBI:17622; KEGG C00365
- GAR: initial 10; fixed; CHEBI:18272; KEGG C04376; CHEBI:24367
- AICAR: initial 2.1; fixed; CHEBI:18406; KEGG C04677
- HCOOH: initial 900; fixed; CHEBI:30751; KEGG C00058
- NADPH: initial 50; fixed; CHEBI:16474; KEGG C00005
- Hcy: initial 1; fixed; CHEBI:17230; KEGG C05330

Reactions
1. V_NE: THF => _5_10_CH2THF
   modifier: HCOOH (raises the rate)
   rate = HCOOH * NE_k1 * THF - NE_k2 * _5_10_CH2THF
   GO:0046653
2. V_MS: _5mTHF => THF
   modifier: Hcy (raises the rate)
   rate = MS_Vmax * _5mTHF / MS_Km_5mTHF * Hcy / MS_Km_Hcy / (MS_Kd / MS_Km_5mTHF + _5mTHF / MS_Km_5mTHF + Hcy / MS_Km_Hcy + _5mTHF * Hcy / (MS_Km_5mTHF * MS_Km_Hcy))
   EC 2.1.1.13, KEGG R00946, GO:0008705, Reactome REACT_6739
3. V_MTHFR: _5_10_CH2THF => _5mTHF
   modifier: NADPH (raises the rate)
   rate = MTHFR_Vmax * NADPH / (MTHFR_Km_NADPH + NADPH) * _5_10_CH2THF / (MTHFR_Km_5_10_CH2THF + _5_10_CH2THF)
   EC 1.5.1.20, KEGG R01224, GO:0004489, Reactome REACT_11102
4. V_FTD: _10fTHF => THF
   rate = FTD_Vmax * _10fTHF / (FTD_Km_10fTHF + _10fTHF)
   EC 1.5.1.6, KEGG R00941, GO:0016155, Reactome REACT_11170
5. V_FTS: THF => _10fTHF
   modifier: HCOOH (raises the rate)
   rate = FTS_Vmax * HCOOH / (FTS_Km_HCOOH + HCOOH) * THF / (FTS_Km_THF + THF)
   EC 6.3.4.3, KEGG R00943, GO:0004329, Reactome REACT_11109
6. V_AICART: _10fTHF => THF
   modifier: AICAR (raises the rate)
   rate = AICART_Vmax * AICAR / (AICART_Km_AICAR + AICAR) * _10fTHF / (AICART_Km_10fTHF + _10fTHF)
   EC 2.1.2.3, KEGG R04560, GO:0004643, Reactome REACT_812
7. V_PGT: _10fTHF => THF
   modifier: GAR (raises the rate)
   rate = PGT_Vmax * GAR / (PGT_Km_GAR + GAR) * _10fTHF / (PGT_Km_10fTHF + _10fTHF)
   Reactome REACT_1509, EC 2.1.2.2, KEGG R04325, GO:0004644
8. V_TS: _5_10_CH2THF => DHF
   modifier: dUMP (raises the rate)
   rate = TS_Vmax * dUMP / (TS_Km_dUMP + dUMP) * _5_10_CH2THF / (TS_Km_5_10_CH2THF + _5_10_CH2THF)
   EC 2.1.1.45, KEGG R02101, GO:0004799, Reactome REACT_1679
9. V_DHFR: DHF => THF
   modifier: NADPH (raises the rate)
   rate = DHFR_Vmax * NADPH / (DHFR_Km_NADPH + NADPH) * DHF / (DHFR_Km_DHF + DHF)
   EC 1.5.1.3, KEGG R00939, GO:0004146, Reactome REACT_11170
10. V_MTCH: _5_10_CHTHF => _10fTHF
   rate = MTCH_VmaxF * _5_10_CHTHF / (MTCH_Km_5_10_CHTHF + _5_10_CHTHF) - MTCH_VmaxR * _10fTHF / (MTCH_Km_10fTHF + _10fTHF)
   EC 3.5.4.9, KEGG R01655, GO:0004477, Reactome REACT_11074
11. V_SHMT: THF => _5_10_CH2THF
   modifiers: Ser (raises the rate), Gly (lowers the rate)
   rate = SHMT_VmaxF * Ser / (SHMT_Km_Ser + Ser) * THF / (SHMT_Km_THF + THF) - SHMT_VmaxR * Gly / (SHMT_Km_Ser + Gly) * _5_10_CH2THF / (SHMT_Km_THF + _5_10_CH2THF)
   Reactome REACT_11159, EC 2.1.2.1, KEGG R00945, GO:0004372
12. V_MTD: _5_10_CH2THF => _5_10_CHTHF
   rate = MTD_VmaxF * _5_10_CH2THF / (MTD_Km_5_10_CH2THF + _5_10_CH2THF) - MTD_VmaxR * _5_10_CHTHF / (MTD_Km_5_10_CHTHF + _5_10_CHTHF)
   Reactome REACT_11187, EC 1.5.1.5, KEGG R01220, GO:0004488

Parameters
NE_k1 = 0.15; NE_k2 = 12; MS_Vmax = 500; MS_Km_5mTHF = 25; MS_Km_Hcy = 0.1; MS_Kd = 1; MTHFR_Vmax = 6000; MTHFR_Km_NADPH = 16; MTHFR_Km_5_10_CH2THF = 50; FTD_Vmax = 14000; FTD_Km_10fTHF = 20; FTS_Vmax = 2000
FTS_Km_HCOOH = 43; FTS_Km_THF = 3; AICART_Vmax = 45000; AICART_Km_AICAR = 100; AICART_Km_10fTHF = 5.9; PGT_Vmax = 16200; PGT_Km_GAR = 520; PGT_Km_10fTHF = 4.9; TS_Vmax = 50; TS_Km_dUMP = 6.3; TS_Km_5_10_CH2THF = 14; DHFR_Vmax = 50
DHFR_Km_NADPH = 4; DHFR_Km_DHF = 0.5; MTCH_VmaxF = 800000; MTCH_Km_5_10_CHTHF = 250; MTCH_VmaxR = 20000; MTCH_Km_10fTHF = 100; SHMT_VmaxF = 40000; SHMT_Km_Ser = 600; SHMT_Km_THF = 50; SHMT_VmaxR = 25000; MTD_VmaxF = 200000; MTD_Km_5_10_CH2THF = 2
MTD_VmaxR = 594000; MTD_Km_5_10_CHTHF = 10